MNXR169436: reaction in the MetaNetX namespace

Reaction: dodecanoyl-CoA (MNXM1092909) + taurine (MNXM282) = N-dodecanoyl-taurine (MNXM163473) + H(+) (MNXM1) + CoA (MNXM727276)
Mass and charge balanced.

The same reaction in each source database:
- Rhea 50100: dodecanoyl-CoA + taurine = N-dodecanoyl-taurine + CoA + H(+)
